Chloranil (cpd20193) in ModelSEED biochemistry

formula C6Cl4O2, charge 0, mass 244.0; SMILES O=C1C(Cl)=C(Cl)C(=O)C(Cl)=C1Cl; InChIKey UGNWTBMOAKPKBL-UHFFFAOYSA-N

Synonyms: 2,3,5,6-Tetrachlor-1,4-benzochinon; 2,3,5,6-Tetrachloro-1,4-benzoquinone; 2,3,5,6-tetrachloro-1,4-benzoquinone; 2,3,5,6-tetrachloro-2,5-cyclohexadiene-1,4-dione; 2,3,5,6-tetrachloro-p-benzoquinone; 2,3,5,6-tetrachlorobenzo-1,4-quinone; 2,3,5,6-tetrachlorocyclohexa-2,5-diene-1,4-dione; alpha-chloranil

KEGG C18933; MetaCyc CPD-19762; ChEBI 36703

Formed in:
- NADPH + O2 + H+ + PCP => H2O + NADP + Cl- + Chloranil (rxn42249)
- NAD + Tetrachlorohydroquinone <=> NADH + Chloranil (rxn45886, EC 1.1.1.404)